Reaction: H+ + NADPH + O2 + 1-beta, 25-Dihydroxyvitamin D3 <-> H2O + NADP+ + Trihydroxyvitamin D3 (SABIO-RK)

Homo sapiens: vitamin D3 24-hydroxylase (EC 1.14.15.16), CYP24A1 (Q07973). Source: Metabolism of A-ring diastereomers of 1alpha,25-dihydroxyvitamin D3 by CYP24A1 (PMID 15358094).
  - H+ + 1-beta, 25-Dihydroxyvitamin D3 + NADPH + O2 => NADP+ + H2O + Trihydroxyvitamin D3; rate law Michaelis-Menten; recombinant; pH 7.4; concentration(1-beta, 25-Dihydroxyvitamin D3) 0 to 1e-06 M, Vmax 0.01617 ± 0.002833 mol s^-1 mol^-1, Km(1-beta, 25-Dihydroxyvitamin D3) 2.5e-07 ± 3e-08 M, concentration(NADPH) 0.001 M, concentration(unknown compound) 1e-08 to 3e-08 M